Text mining of the figure suggests these Homo sapiens genes: ABCB1, GSTP1, UGT1A1

Caption: Enzymes involved in the metabolic pathway of PEB regimen
Paper: Unusual gastrointestinal and cutaneous toxicities by bleomycin, etoposide, and cisplatin: a case report with pharmacogenetic analysis to personalize treatment. Marzia Del Re, et al. EPMA J. 2017 Mar;8(1):69-73. PMC5471801, F3
Pathway figure: Enzymes involved in the metabolic pathway of PEB regimen
